CRY1
Organism: Homo sapiens
Identifier: Q16526
Protein name: Cryptochrome-1

Regulation collected from pathway and interaction resources:
1. CSNK1E (Casein kinase I isoform epsilon) acts on CRY1 [HINT, HPRD, Lit-BM-17, PhosphoPoint, SPIKE; PMID 11875063, 23555304, 26496610, 33961781, 35271311, 23455922, 16189514]
2. BMAL1 (Basic helix-loop-helix ARNT-like protein 1) activates CRY1 [HINT, HPRD, Lit-BM-17, SPIKE, Wang; PMID 10531061, 23555304, 28388406, 25756610, 19106159]
3. CLOCK (Circadian locomoter output cycles protein kaput) activates CRY1 [HINT, Wang; PMID 23555304, 28388406, 32538895]
4. CUL1+FBXL3+SKP1 complex inhibits CRY1 [SPIKE; PMID 17463251, 20304803]
5. PRKAA1+PRKAA2+PRKAB1+PRKAB2+PRKAG1+PRKAG2+PRKAG3 complex inhibits CRY1 [SIGNOR; PMID 19833968, 21892142]
6. PRKAG2 (5'-AMP-activated protein kinase subunit gamma-2) acts on CRY1 [SIGNOR; PMID 19833968, 21892142]
7. TIMELESS (Protein timeless homolog) activates CRY1 [HPRD, SIGNOR; PMID 10428031, 23418588]
8. MAPK1 (Mitogen-activated protein kinase 1) acts on CRY1 [iPTMnet, phosphoELM; PMID 15298678]
9. PRKAA1 (5'-AMP-activated protein kinase catalytic subunit alpha-1) inhibits CRY1 [SIGNOR, iPTMnet; PMID 21892142]
10. Signalling regulators without a cited paper, each activates CRY1: BMPR1B, FASTK, MAP3K8, MYLK2, NPAS2, STK36, STK4, TBK1, TGFBR2, ZAP70 [Wang]; CDK5, CDK7 [PhosphoNetworks, Wang]
11. BMAL1 (Basic helix-loop-helix ARNT-like protein 1) induces transcription of CRY1 [ARACNe-GTEx, ExTRI, KEGG, NTNU.Curated, SIGNOR, TFe, TRRUST, DoRothEA confidence A; PMID 11441147, 11798163, 14581485, 16628007, 17660446, 18433872, 18728219, 19605937, 20215567, 20817722, 20852621, 22750052, 24089055]
12. CLOCK (Circadian locomoter output cycles protein kaput) induces transcription of CRY1 [ExTRI, KEGG, NTNU.Curated, SIGNOR, TFe, TRRUST, DoRothEA confidence A; PMID 11798163, 14581485, 17660446, 18433872, 18728219, 19605937, 20817722, 20852621, 22750052, 24089055]
13. NPAS2 (Neuronal PAS domain-containing protein 2) induces transcription of CRY1 [ExTRI, KEGG, TRRUST, DoRothEA confidence A; PMID 11441147, 17660446]
14. CLOCK+NPAS2 complex induces transcription of CRY1 [SIGNOR; PMID 20817722]
15. Phosphorylation at Ser71 by PRKAA1 [SIGNOR; PMID 21892142, 19833968]; PRKAG2 [SIGNOR; PMID 19833968, 21892142]; PRKAG1 [SIGNOR; PMID 19833968, 21892142]; PRKAG3 [SIGNOR; PMID 19833968, 21892142]; PRKAB1 [SIGNOR; PMID 19833968, 21892142]; PRKAB2 [SIGNOR; PMID 19833968, 21892142]; PRKAA2 [SIGNOR; PMID 19833968, 21892142]
16. Phosphorylation at Ser247 by MAPK1 [KEA; PMID 15298678]
17. Phosphorylation at Ser280 by PRKAA1 [SIGNOR; PMID 19833968]; PRKAG2 [SIGNOR; PMID 19833968]; PRKAG1 [SIGNOR; PMID 19833968]; PRKAG3 [SIGNOR; PMID 19833968]; PRKAB1 [SIGNOR; PMID 19833968]; PRKAB2 [SIGNOR; PMID 19833968]; PRKAA2 [SIGNOR; PMID 19833968]
18. Binding partners, no direction known: CBLB [HPRD, SPIKE; PMID 16189514]; KRTAP4-12 [HPRD, SPIKE; PMID 16189514, 16713569]; MDFI [HPRD, SPIKE; PMID 16189514, 16713569]; PER1 [HINT, HPRD, Lit-BM-17, SPIKE, Wang; PMID 10531061, 12782655, 23555304, 33961781, 25756610, 26186194, 16189514]; PER2 [HINT, HPRD, Lit-BM-17, SPIKE, Wang; PMID 10428031, 10531061, 11533252, 23555304, 25103245, 30425162, 33961781, 25756610, 27834218]; PER3 [HPRD, SPIKE; PMID 10428031, 10531061, 16189514]; PLSCR1 [HPRD, SPIKE; PMID 16189514, 16713569]; TRAF2 [HPRD, SPIKE; PMID 16189514, 16713569]

Intercellular roles and location: intracellular, receptor
SIGNOR pathways: Circadian clock